Pathway figure: Schematic diagram illustrating the mechanism whereby miR-221-3p influences wound healing
Paper: MicroRNA-221-3p inhibits the inflammatory response of keratinocytes by regulating the DYRK1A/STAT3 signaling pathway to promote wound healing in diabetes. Keyan Hu, et al. Commun Biol. 2024;7(NA). PMC10924844, F10
Possible Homo sapiens genes, matched automatically to the figure's text: IL1A, IL1B, CXCL8, TNF, IL6, DYRK1A, STAT3

Caption: miR-221-3p inhibited the inflammatory response by targeting DYRK1A expression and then regulating the DYRK1A/STAT3 signaling pathway. Created with BioRender.com
